MIR494 (Homo sapiens): relations recorded in Comparative Toxicogenomics Database
Gene-to-gene relations here were derived automatically, often by joining two papers through a shared chemical. They need not mean that one gene acts on the other.

MIR494 controls expression of MYC [PMID 31504995].
MIR494 has its expression controlled by CYP2A13 [PMID 26084420]; DDIT3 [PMID 38282657]; MEG8 [PMID 38282657]; TGFB1 [PMID 38282657].
MIR494 is affected by 17beta-hydroxy-5alpha-androstan-3-one [PMID 25846647]; Arsenic [PMID 30114287]; PhIP [PMID 24877718]; Radon [PMID 23294299]; Resveratrol [PMID 20637737, 22016468, 23557933, 25605016]; aconitic acid [PMID 38282657]; aflatoxin B1 [PMID 26084420]; amphotericin B [PMID 28534445]; benzo[a]pyrene [PMID 27901495]; biphenyl-4-amine [PMID 24857880]; chromium(6+); hydroquinone [PMID 28733890]; lead(0) [PMID 24960059, 35367965]; pentanal [PMID 26079696]; sodium arsenite [PMID 29207610]; zirconium atom [PMID 27611787].